Pathway figure: Disruptions in STEP associated with excitotoxicity, Alzheimer's disease, and drugs of abuse
Paper: Therapeutic Implications for Striatal-Enriched Protein Tyrosine Phosphatase (STEP) in Neuropsychiatric Disorders. Susan M. Goebel-Goody, et al. Pharmacol Rev. 2012 Jan;64(1):65-87. PMC3250079, F5
Possible Homo sapiens genes, matched automatically to the figure's text: PPP3R1, PPP1R1B, PPP3R2, AVPR2, PPP3CC, PPP3CB, PPP3CA, MAPK14, MAPK1, MAPK3, MAP2K2, MAP2K1, PTPN5, MAPK13, MAPK12, MAPK11

Caption: Disruptions in STEP associated with excitotoxicity, Alzheimer's disease, and drugs of abuse. A, extrasynaptic NMDAR stimulation invokes calpain-mediated proteolysis of STEP61 producing the truncated cleavage product STEP33. STEP33 is unable to bind to and dephosphorylate its substrates. The stress-activated MAPK p38 is preferentially activated by extrasynaptic NMDAR stimulation, and the cell death pathways are subsequently initiated. Cleavage of STEP61 is therefore likely to be a component of excitotoxic insults associated with stroke/ischemia and Huntington's disease. On the other hand, synaptic NMDAR stimulation leads to the activation of multiple kinases responsible for phosphorylating STEP61 and recruiting the ubiquitin proteasome system to dendritic spines. Preliminary evidence suggests that phosphorylation of STEP61 at Ser221 is required, but not sufficient, for ubiquitination of STEP61 (P. Kurup and P. J. Lombroso, unpublished observations). Synaptic NMDAR stimulation results in the degradation of STEP61, leads to an increase in ERK1/2 activation, and promotes neuronal survival. Ub, ubiquitin. B, in Alzheimer's disease, Aβ binding to α7nAChRs and synaptic NMDAR stimulation invoke activation of PP2B/calcineurin and PP1 to dephosphorylate STEP61 at Ser221, thereby increasing the affinity of STEP61 for its substrates. In a second pathway, Aβ inhibits the ubiquitin proteasome system and prevents degradation of STEP61. The net result is an accumulation of unphosphorylated and active STEP61 protein levels in AD, which leads to inappropriate dephosphorylation of GluN2B Tyr1472 and internalization of GluN2B-containing NMDARs. C, drugs of abuse, such as amphetamine, stimulate release of dopamine and glutamate and activate D1Rs and NMDARs, respectively. Stimulation of D1Rs initiates PKA-mediated phosphorylation of STEP61 and DARPP-32, which in turn inhibits PP1 activity. These two parallel pathways result in greater phosphorylation of STEP61 and less dephosphorylation of STEP61 substrates, including ERK1/2. A converging pathway is the NMDAR-mediated activation of MAPK kinase to phosphorylate and activate ERK1/2. Increased phosphorylation of ERK1/2 subsequently initiates gene transcription and promotes neuroadaptive changes that underlie behavioral abnormalities associated with drugs of abuse.
